# Mercaptopyruvate
KEGG compound C00957
Also called: 2-Oxo-3-sulfanylpropanoate; 3-Mercaptopyruvic acid; 3-Mercaptopyruvate

## Properties
- Formula: C3H4O3S
- Exact mass: 119.9881
- Mol weight: 120.13

## Reactions
- L-Cysteine + 2-Oxoglutarate <=> Mercaptopyruvate + L-Glutamate (R00895, EC 2.6.1.1, 2.6.1.3)
- L-Cysteine + 2-Oxoglutarate <=> Mercaptopyruvate + Glutamate (R00896, EC 2.6.1.1)
- 3-Mercaptolactate + NAD+ <=> Mercaptopyruvate + NADH + H+ (R03104, EC 1.1.1.27)
- Mercaptopyruvate + Thioredoxin <=> Hydrogen sulfide + Pyruvate + Thioredoxin disulfide (R03105, EC 2.8.1.2)
- Mercaptopyruvate + [Protein]-L-cysteine <=> Pyruvate + [Protein]-S-sulfanyl-L-cysteine (R12689, EC 2.8.1.2)

## Pathways
- Cysteine and methionine metabolism (map00270)
- Metabolic pathways (map01100)

## Cross-references
- CAS: 2464-23-5
- PubChem: 4208
- ChEBI: 16208
- KNApSAcK: C00007464
- J-GLOBAL: J72.997C
